Scarb1 (MGI:MGI:893578)
GO-CAM causal activity model. Organism: Mus musculus.

Annotated activities:
- Scarb1 has high-density lipoprotein particle binding [PMID 14729860]
- Scarb1 acts causally upstream of or within cholesterol catabolic process [PMID 10559220]
- Scarb1 acts causally upstream of or within cholesterol transport [PMID 14729860]
- Scarb1 acts causally upstream of or within blood vessel endothelial cell migration [PMID 16339487]
- Scarb1 acts causally upstream of or within intestinal absorption (primary input xanthophyll) [PMID 25701869]
- Scarb1 acts causally upstream of or within endothelial cell proliferation [PMID 16339487]
Other statements:
- Scarb1 (located in caveola) [PMID 9148942]
- Scarb1 (located in membrane) [PMID 9148942]
- Scarb1 (located in plasma membrane) [PMID 9148942]